Curated chemical-gene interactions, Comparative Toxicogenomics Database (part 2 of 16)
Organism: Mus musculus

- [the compound co-treated with 2,5,2',5'-tetrachlorobiphenyl co-treated with 2,4,5,2',5'-pentachlorobiphenyl co-treated with 2,2',3',4,4',5-hexachlorobiphenyl co-treated with 2,4,5,2',4',5'-hexachlorobiphenyl co-treated with PCB 180] results in decreased expression of ATP2B2 mRNA (PMID 25510870)
- [the compound co-treated with 2,5,2',5'-tetrachlorobiphenyl co-treated with 2,4,5,2',5'-pentachlorobiphenyl co-treated with 2,2',3',4,4',5-hexachlorobiphenyl co-treated with 2,4,5,2',4',5'-hexachlorobiphenyl co-treated with PCB 180] results in decreased expression of ATP2B3 mRNA (PMID 25510870)
- [the compound co-treated with 2,5,2',5'-tetrachlorobiphenyl co-treated with 2,4,5,2',5'-pentachlorobiphenyl co-treated with 2,2',3',4,4',5-hexachlorobiphenyl co-treated with 2,4,5,2',4',5'-hexachlorobiphenyl co-treated with PCB 180] results in decreased expression of ATP2B4 mRNA (PMID 25510870)
- [the compound co-treated with 2,5,2',5'-tetrachlorobiphenyl co-treated with 2,4,5,2',5'-pentachlorobiphenyl co-treated with 2,2',3',4,4',5-hexachlorobiphenyl co-treated with 2,4,5,2',4',5'-hexachlorobiphenyl co-treated with PCB 180] results in decreased expression of ATP5F1E mRNA (PMID 25510870)
- [the compound co-treated with 2,5,2',5'-tetrachlorobiphenyl co-treated with 2,4,5,2',5'-pentachlorobiphenyl co-treated with 2,2',3',4,4',5-hexachlorobiphenyl co-treated with 2,4,5,2',4',5'-hexachlorobiphenyl co-treated with PCB 180] results in decreased expression of ATP5MC1 mRNA (PMID 25510870)
- [the compound co-treated with 2,5,2',5'-tetrachlorobiphenyl co-treated with 2,4,5,2',5'-pentachlorobiphenyl co-treated with 2,2',3',4,4',5-hexachlorobiphenyl co-treated with 2,4,5,2',4',5'-hexachlorobiphenyl co-treated with PCB 180] results in decreased expression of ATP5MF mRNA (PMID 25510870)
- [the compound co-treated with 2,5,2',5'-tetrachlorobiphenyl co-treated with 2,4,5,2',5'-pentachlorobiphenyl co-treated with 2,2',3',4,4',5-hexachlorobiphenyl co-treated with 2,4,5,2',4',5'-hexachlorobiphenyl co-treated with PCB 180] results in decreased expression of ATP5MG mRNA (PMID 25510870)
- [the compound co-treated with 2,5,2',5'-tetrachlorobiphenyl co-treated with 2,4,5,2',5'-pentachlorobiphenyl co-treated with 2,2',3',4,4',5-hexachlorobiphenyl co-treated with 2,4,5,2',4',5'-hexachlorobiphenyl co-treated with PCB 180] results in decreased expression of ATP5MK mRNA (PMID 25510870)
- [the compound co-treated with 2,5,2',5'-tetrachlorobiphenyl co-treated with 2,4,5,2',5'-pentachlorobiphenyl co-treated with 2,2',3',4,4',5-hexachlorobiphenyl co-treated with 2,4,5,2',4',5'-hexachlorobiphenyl co-treated with PCB 180] results in decreased expression of ATP6AP1L mRNA (PMID 25510870)
- [the compound co-treated with 2,5,2',5'-tetrachlorobiphenyl co-treated with 2,4,5,2',5'-pentachlorobiphenyl co-treated with 2,2',3',4,4',5-hexachlorobiphenyl co-treated with 2,4,5,2',4',5'-hexachlorobiphenyl co-treated with PCB 180] results in decreased expression of ATP6V1G3 mRNA (PMID 25510870)
- [the compound co-treated with 2,5,2',5'-tetrachlorobiphenyl co-treated with 2,4,5,2',5'-pentachlorobiphenyl co-treated with 2,2',3',4,4',5-hexachlorobiphenyl co-treated with 2,4,5,2',4',5'-hexachlorobiphenyl co-treated with PCB 180] results in increased expression of ATR mRNA (PMID 25510870)
- [the compound co-treated with 2,5,2',5'-tetrachlorobiphenyl co-treated with 2,4,5,2',5'-pentachlorobiphenyl co-treated with 2,2',3',4,4',5-hexachlorobiphenyl co-treated with 2,4,5,2',4',5'-hexachlorobiphenyl co-treated with PCB 180] results in increased expression of ATXN7L2 mRNA (PMID 25510870)
- [the compound co-treated with 2,5,2',5'-tetrachlorobiphenyl co-treated with 2,4,5,2',5'-pentachlorobiphenyl co-treated with 2,2',3',4,4',5-hexachlorobiphenyl co-treated with 2,4,5,2',4',5'-hexachlorobiphenyl co-treated with PCB 180] results in decreased expression of AUH mRNA (PMID 25510870)
- [the compound co-treated with 2,5,2',5'-tetrachlorobiphenyl co-treated with 2,4,5,2',5'-pentachlorobiphenyl co-treated with 2,2',3',4,4',5-hexachlorobiphenyl co-treated with 2,4,5,2',4',5'-hexachlorobiphenyl co-treated with PCB 180] results in increased expression of AURKA mRNA (PMID 25510870)
- [the compound co-treated with 2,5,2',5'-tetrachlorobiphenyl co-treated with 2,4,5,2',5'-pentachlorobiphenyl co-treated with 2,2',3',4,4',5-hexachlorobiphenyl co-treated with 2,4,5,2',4',5'-hexachlorobiphenyl co-treated with PCB 180] results in increased expression of AURKB mRNA (PMID 25510870)
- [the compound co-treated with 2,5,2',5'-tetrachlorobiphenyl co-treated with 2,4,5,2',5'-pentachlorobiphenyl co-treated with 2,2',3',4,4',5-hexachlorobiphenyl co-treated with 2,4,5,2',4',5'-hexachlorobiphenyl co-treated with PCB 180] results in decreased expression of AVPI1 mRNA (PMID 25510870)
- [the compound co-treated with 2,5,2',5'-tetrachlorobiphenyl co-treated with 2,4,5,2',5'-pentachlorobiphenyl co-treated with 2,2',3',4,4',5-hexachlorobiphenyl co-treated with 2,4,5,2',4',5'-hexachlorobiphenyl co-treated with PCB 180] results in decreased expression of AZGP1 mRNA (PMID 25510870)
- [the compound co-treated with 2,5,2',5'-tetrachlorobiphenyl co-treated with 2,4,5,2',5'-pentachlorobiphenyl co-treated with 2,2',3',4,4',5-hexachlorobiphenyl co-treated with 2,4,5,2',4',5'-hexachlorobiphenyl co-treated with PCB 180] results in decreased expression of B3GAT1 mRNA (PMID 25510870)
- [the compound co-treated with 2,5,2',5'-tetrachlorobiphenyl co-treated with 2,4,5,2',5'-pentachlorobiphenyl co-treated with 2,2',3',4,4',5-hexachlorobiphenyl co-treated with 2,4,5,2',4',5'-hexachlorobiphenyl co-treated with PCB 180] results in decreased expression of B3GAT2 mRNA (PMID 25510870)
- [the compound co-treated with 2,5,2',5'-tetrachlorobiphenyl co-treated with 2,4,5,2',5'-pentachlorobiphenyl co-treated with 2,2',3',4,4',5-hexachlorobiphenyl co-treated with 2,4,5,2',4',5'-hexachlorobiphenyl co-treated with PCB 180] results in increased expression of B4GALNT4 mRNA (PMID 25510870)
- [the compound co-treated with 2,5,2',5'-tetrachlorobiphenyl co-treated with 2,4,5,2',5'-pentachlorobiphenyl co-treated with 2,2',3',4,4',5-hexachlorobiphenyl co-treated with 2,4,5,2',4',5'-hexachlorobiphenyl co-treated with PCB 180] results in increased expression of BABAM2 mRNA (PMID 25510870)
- [the compound co-treated with 2,5,2',5'-tetrachlorobiphenyl co-treated with 2,4,5,2',5'-pentachlorobiphenyl co-treated with 2,2',3',4,4',5-hexachlorobiphenyl co-treated with 2,4,5,2',4',5'-hexachlorobiphenyl co-treated with PCB 180] results in increased expression of BARD1 mRNA (PMID 25510870)
- [the compound co-treated with 2,5,2',5'-tetrachlorobiphenyl co-treated with 2,4,5,2',5'-pentachlorobiphenyl co-treated with 2,2',3',4,4',5-hexachlorobiphenyl co-treated with 2,4,5,2',4',5'-hexachlorobiphenyl co-treated with PCB 180] results in increased expression of BARHL1 mRNA (PMID 25510870)
- [the compound co-treated with 2,5,2',5'-tetrachlorobiphenyl co-treated with 2,4,5,2',5'-pentachlorobiphenyl co-treated with 2,2',3',4,4',5-hexachlorobiphenyl co-treated with 2,4,5,2',4',5'-hexachlorobiphenyl co-treated with PCB 180] results in decreased expression of BARX2 mRNA (PMID 25510870)
- [the compound co-treated with 2,5,2',5'-tetrachlorobiphenyl co-treated with 2,4,5,2',5'-pentachlorobiphenyl co-treated with 2,2',3',4,4',5-hexachlorobiphenyl co-treated with 2,4,5,2',4',5'-hexachlorobiphenyl co-treated with PCB 180] results in increased expression of BAZ1A mRNA (PMID 25510870)
- [the compound co-treated with 2,5,2',5'-tetrachlorobiphenyl co-treated with 2,4,5,2',5'-pentachlorobiphenyl co-treated with 2,2',3',4,4',5-hexachlorobiphenyl co-treated with 2,4,5,2',4',5'-hexachlorobiphenyl co-treated with PCB 180] results in increased expression of BAZ2B mRNA (PMID 25510870)
- [the compound co-treated with 2,5,2',5'-tetrachlorobiphenyl co-treated with 2,4,5,2',5'-pentachlorobiphenyl co-treated with 2,2',3',4,4',5-hexachlorobiphenyl co-treated with 2,4,5,2',4',5'-hexachlorobiphenyl co-treated with PCB 180] results in increased expression of BBX mRNA (PMID 25510870)
- [the compound co-treated with 2,5,2',5'-tetrachlorobiphenyl co-treated with 2,4,5,2',5'-pentachlorobiphenyl co-treated with 2,2',3',4,4',5-hexachlorobiphenyl co-treated with 2,4,5,2',4',5'-hexachlorobiphenyl co-treated with PCB 180] results in decreased expression of BCL2L14 mRNA (PMID 25510870)
- [the compound co-treated with 2,5,2',5'-tetrachlorobiphenyl co-treated with 2,4,5,2',5'-pentachlorobiphenyl co-treated with 2,2',3',4,4',5-hexachlorobiphenyl co-treated with 2,4,5,2',4',5'-hexachlorobiphenyl co-treated with PCB 180] results in decreased expression of BEND4 mRNA (PMID 25510870)
- [the compound co-treated with 2,5,2',5'-tetrachlorobiphenyl co-treated with 2,4,5,2',5'-pentachlorobiphenyl co-treated with 2,2',3',4,4',5-hexachlorobiphenyl co-treated with 2,4,5,2',4',5'-hexachlorobiphenyl co-treated with PCB 180] results in increased expression of BEND7 mRNA (PMID 25510870)
- [the compound co-treated with 2,5,2',5'-tetrachlorobiphenyl co-treated with 2,4,5,2',5'-pentachlorobiphenyl co-treated with 2,2',3',4,4',5-hexachlorobiphenyl co-treated with 2,4,5,2',4',5'-hexachlorobiphenyl co-treated with PCB 180] results in increased expression of BIRC3 mRNA (PMID 25510870)
- [the compound co-treated with 2,5,2',5'-tetrachlorobiphenyl co-treated with 2,4,5,2',5'-pentachlorobiphenyl co-treated with 2,2',3',4,4',5-hexachlorobiphenyl co-treated with 2,4,5,2',4',5'-hexachlorobiphenyl co-treated with PCB 180] results in increased expression of BIRC5 mRNA (PMID 25510870)
- [the compound co-treated with 2,5,2',5'-tetrachlorobiphenyl co-treated with 2,4,5,2',5'-pentachlorobiphenyl co-treated with 2,2',3',4,4',5-hexachlorobiphenyl co-treated with 2,4,5,2',4',5'-hexachlorobiphenyl co-treated with PCB 180] results in decreased expression of BLTP3A mRNA (PMID 25510870)
- [the compound co-treated with 2,5,2',5'-tetrachlorobiphenyl co-treated with 2,4,5,2',5'-pentachlorobiphenyl co-treated with 2,2',3',4,4',5-hexachlorobiphenyl co-treated with 2,4,5,2',4',5'-hexachlorobiphenyl co-treated with PCB 180] results in decreased expression of BMAL2 mRNA (PMID 25510870)
- [the compound co-treated with 2,5,2',5'-tetrachlorobiphenyl co-treated with 2,4,5,2',5'-pentachlorobiphenyl co-treated with 2,2',3',4,4',5-hexachlorobiphenyl co-treated with 2,4,5,2',4',5'-hexachlorobiphenyl co-treated with PCB 180] results in increased expression of BNIP2 mRNA (PMID 25510870)
- [the compound co-treated with 2,5,2',5'-tetrachlorobiphenyl co-treated with 2,4,5,2',5'-pentachlorobiphenyl co-treated with 2,2',3',4,4',5-hexachlorobiphenyl co-treated with 2,4,5,2',4',5'-hexachlorobiphenyl co-treated with PCB 180] results in increased expression of BORA mRNA (PMID 25510870)
- [the compound co-treated with 2,5,2',5'-tetrachlorobiphenyl co-treated with 2,4,5,2',5'-pentachlorobiphenyl co-treated with 2,2',3',4,4',5-hexachlorobiphenyl co-treated with 2,4,5,2',4',5'-hexachlorobiphenyl co-treated with PCB 180] results in decreased expression of BPIFB6 mRNA (PMID 25510870)
- [the compound co-treated with 2,5,2',5'-tetrachlorobiphenyl co-treated with 2,4,5,2',5'-pentachlorobiphenyl co-treated with 2,2',3',4,4',5-hexachlorobiphenyl co-treated with 2,4,5,2',4',5'-hexachlorobiphenyl co-treated with PCB 180] results in increased expression of BRCA2 mRNA (PMID 25510870)
- [the compound co-treated with 2,5,2',5'-tetrachlorobiphenyl co-treated with 2,4,5,2',5'-pentachlorobiphenyl co-treated with 2,2',3',4,4',5-hexachlorobiphenyl co-treated with 2,4,5,2',4',5'-hexachlorobiphenyl co-treated with PCB 180] results in increased expression of BRCA2 protein (PMID 25510870)
- [the compound co-treated with 2,5,2',5'-tetrachlorobiphenyl co-treated with 2,4,5,2',5'-pentachlorobiphenyl co-treated with 2,2',3',4,4',5-hexachlorobiphenyl co-treated with 2,4,5,2',4',5'-hexachlorobiphenyl co-treated with PCB 180] results in increased expression of BRD8 mRNA (PMID 25510870)
- [the compound co-treated with 2,5,2',5'-tetrachlorobiphenyl co-treated with 2,4,5,2',5'-pentachlorobiphenyl co-treated with 2,2',3',4,4',5-hexachlorobiphenyl co-treated with 2,4,5,2',4',5'-hexachlorobiphenyl co-treated with PCB 180] results in decreased expression of BRICD5 mRNA (PMID 25510870)
- [the compound co-treated with 2,5,2',5'-tetrachlorobiphenyl co-treated with 2,4,5,2',5'-pentachlorobiphenyl co-treated with 2,2',3',4,4',5-hexachlorobiphenyl co-treated with 2,4,5,2',4',5'-hexachlorobiphenyl co-treated with PCB 180] results in decreased expression of BRINP3 mRNA (PMID 25510870)
- [the compound co-treated with 2,5,2',5'-tetrachlorobiphenyl co-treated with 2,4,5,2',5'-pentachlorobiphenyl co-treated with 2,2',3',4,4',5-hexachlorobiphenyl co-treated with 2,4,5,2',4',5'-hexachlorobiphenyl co-treated with PCB 180] results in increased expression of BRIP1 mRNA (PMID 25510870)
- [the compound co-treated with 2,5,2',5'-tetrachlorobiphenyl co-treated with 2,4,5,2',5'-pentachlorobiphenyl co-treated with 2,2',3',4,4',5-hexachlorobiphenyl co-treated with 2,4,5,2',4',5'-hexachlorobiphenyl co-treated with PCB 180] results in decreased expression of BRWD3 mRNA (PMID 25510870)
- [the compound co-treated with 2,5,2',5'-tetrachlorobiphenyl co-treated with 2,4,5,2',5'-pentachlorobiphenyl co-treated with 2,2',3',4,4',5-hexachlorobiphenyl co-treated with 2,4,5,2',4',5'-hexachlorobiphenyl co-treated with PCB 180] results in increased expression of BTG1 mRNA (PMID 25510870)
- [the compound co-treated with 2,5,2',5'-tetrachlorobiphenyl co-treated with 2,4,5,2',5'-pentachlorobiphenyl co-treated with 2,2',3',4,4',5-hexachlorobiphenyl co-treated with 2,4,5,2',4',5'-hexachlorobiphenyl co-treated with PCB 180] results in decreased expression of BTNL5-PS mRNA (PMID 25510870)
- [the compound co-treated with 2,5,2',5'-tetrachlorobiphenyl co-treated with 2,4,5,2',5'-pentachlorobiphenyl co-treated with 2,2',3',4,4',5-hexachlorobiphenyl co-treated with 2,4,5,2',4',5'-hexachlorobiphenyl co-treated with PCB 180] results in increased expression of BUB1 mRNA (PMID 25510870)
- [the compound co-treated with 2,5,2',5'-tetrachlorobiphenyl co-treated with 2,4,5,2',5'-pentachlorobiphenyl co-treated with 2,2',3',4,4',5-hexachlorobiphenyl co-treated with 2,4,5,2',4',5'-hexachlorobiphenyl co-treated with PCB 180] results in increased expression of BUB1B mRNA (PMID 25510870)
- [the compound co-treated with 2,5,2',5'-tetrachlorobiphenyl co-treated with 2,4,5,2',5'-pentachlorobiphenyl co-treated with 2,2',3',4,4',5-hexachlorobiphenyl co-treated with 2,4,5,2',4',5'-hexachlorobiphenyl co-treated with PCB 180] results in decreased expression of C1QTNF4 mRNA (PMID 25510870)
- [the compound co-treated with 2,5,2',5'-tetrachlorobiphenyl co-treated with 2,4,5,2',5'-pentachlorobiphenyl co-treated with 2,2',3',4,4',5-hexachlorobiphenyl co-treated with 2,4,5,2',4',5'-hexachlorobiphenyl co-treated with PCB 180] results in decreased expression of C7 mRNA (PMID 25510870)
- [the compound co-treated with 2,5,2',5'-tetrachlorobiphenyl co-treated with 2,4,5,2',5'-pentachlorobiphenyl co-treated with 2,2',3',4,4',5-hexachlorobiphenyl co-treated with 2,4,5,2',4',5'-hexachlorobiphenyl co-treated with PCB 180] results in decreased expression of C8B mRNA (PMID 25510870)
- [the compound co-treated with 2,5,2',5'-tetrachlorobiphenyl co-treated with 2,4,5,2',5'-pentachlorobiphenyl co-treated with 2,2',3',4,4',5-hexachlorobiphenyl co-treated with 2,4,5,2',4',5'-hexachlorobiphenyl co-treated with PCB 180] results in increased expression of CACNA1F mRNA (PMID 25510870)
- [the compound co-treated with 2,5,2',5'-tetrachlorobiphenyl co-treated with 2,4,5,2',5'-pentachlorobiphenyl co-treated with 2,2',3',4,4',5-hexachlorobiphenyl co-treated with 2,4,5,2',4',5'-hexachlorobiphenyl co-treated with PCB 180] results in decreased expression of CACNG7 mRNA (PMID 25510870)
- [the compound co-treated with 2,5,2',5'-tetrachlorobiphenyl co-treated with 2,4,5,2',5'-pentachlorobiphenyl co-treated with 2,2',3',4,4',5-hexachlorobiphenyl co-treated with 2,4,5,2',4',5'-hexachlorobiphenyl co-treated with PCB 180] results in decreased expression of CALB1 mRNA (PMID 25510870)
- [the compound co-treated with 2,5,2',5'-tetrachlorobiphenyl co-treated with 2,4,5,2',5'-pentachlorobiphenyl co-treated with 2,2',3',4,4',5-hexachlorobiphenyl co-treated with 2,4,5,2',4',5'-hexachlorobiphenyl co-treated with PCB 180] results in decreased expression of CALB2 mRNA (PMID 25510870)
- [the compound co-treated with 2,5,2',5'-tetrachlorobiphenyl co-treated with 2,4,5,2',5'-pentachlorobiphenyl co-treated with 2,2',3',4,4',5-hexachlorobiphenyl co-treated with 2,4,5,2',4',5'-hexachlorobiphenyl co-treated with PCB 180] results in decreased expression of CALM3 mRNA (PMID 25510870)
- [the compound co-treated with 2,5,2',5'-tetrachlorobiphenyl co-treated with 2,4,5,2',5'-pentachlorobiphenyl co-treated with 2,2',3',4,4',5-hexachlorobiphenyl co-treated with 2,4,5,2',4',5'-hexachlorobiphenyl co-treated with PCB 180] results in decreased expression of CALY mRNA (PMID 25510870)
- [the compound co-treated with 2,5,2',5'-tetrachlorobiphenyl co-treated with 2,4,5,2',5'-pentachlorobiphenyl co-treated with 2,2',3',4,4',5-hexachlorobiphenyl co-treated with 2,4,5,2',4',5'-hexachlorobiphenyl co-treated with PCB 180] results in decreased expression of CAMK2A mRNA (PMID 25510870)
- [the compound co-treated with 2,5,2',5'-tetrachlorobiphenyl co-treated with 2,4,5,2',5'-pentachlorobiphenyl co-treated with 2,2',3',4,4',5-hexachlorobiphenyl co-treated with 2,4,5,2',4',5'-hexachlorobiphenyl co-treated with PCB 180] results in decreased expression of CAMK2B mRNA (PMID 25510870)
- [the compound co-treated with 2,5,2',5'-tetrachlorobiphenyl co-treated with 2,4,5,2',5'-pentachlorobiphenyl co-treated with 2,2',3',4,4',5-hexachlorobiphenyl co-treated with 2,4,5,2',4',5'-hexachlorobiphenyl co-treated with PCB 180] results in decreased expression of CAMK2N1 mRNA (PMID 25510870)
- [the compound co-treated with 2,5,2',5'-tetrachlorobiphenyl co-treated with 2,4,5,2',5'-pentachlorobiphenyl co-treated with 2,2',3',4,4',5-hexachlorobiphenyl co-treated with 2,4,5,2',4',5'-hexachlorobiphenyl co-treated with PCB 180] results in decreased expression of CAMK4 mRNA (PMID 25510870)
- [the compound co-treated with 2,5,2',5'-tetrachlorobiphenyl co-treated with 2,4,5,2',5'-pentachlorobiphenyl co-treated with 2,2',3',4,4',5-hexachlorobiphenyl co-treated with 2,4,5,2',4',5'-hexachlorobiphenyl co-treated with PCB 180] results in decreased expression of CAMKK2 mRNA (PMID 25510870)
- [the compound co-treated with 2,5,2',5'-tetrachlorobiphenyl co-treated with 2,4,5,2',5'-pentachlorobiphenyl co-treated with 2,2',3',4,4',5-hexachlorobiphenyl co-treated with 2,4,5,2',4',5'-hexachlorobiphenyl co-treated with PCB 180] results in decreased expression of CAP2 mRNA (PMID 25510870)
- [the compound co-treated with 2,5,2',5'-tetrachlorobiphenyl co-treated with 2,4,5,2',5'-pentachlorobiphenyl co-treated with 2,2',3',4,4',5-hexachlorobiphenyl co-treated with 2,4,5,2',4',5'-hexachlorobiphenyl co-treated with PCB 180] results in increased expression of CAPZA1 mRNA (PMID 25510870)
- [the compound co-treated with 2,5,2',5'-tetrachlorobiphenyl co-treated with 2,4,5,2',5'-pentachlorobiphenyl co-treated with 2,2',3',4,4',5-hexachlorobiphenyl co-treated with 2,4,5,2',4',5'-hexachlorobiphenyl co-treated with PCB 180] results in decreased expression of CAR12 mRNA (PMID 25510870)
- [the compound co-treated with 2,5,2',5'-tetrachlorobiphenyl co-treated with 2,4,5,2',5'-pentachlorobiphenyl co-treated with 2,2',3',4,4',5-hexachlorobiphenyl co-treated with 2,4,5,2',4',5'-hexachlorobiphenyl co-treated with PCB 180] results in decreased expression of CAR7 mRNA (PMID 25510870)
- [the compound co-treated with 2,5,2',5'-tetrachlorobiphenyl co-treated with 2,4,5,2',5'-pentachlorobiphenyl co-treated with 2,2',3',4,4',5-hexachlorobiphenyl co-treated with 2,4,5,2',4',5'-hexachlorobiphenyl co-treated with PCB 180] results in decreased expression of CAR8 mRNA (PMID 25510870)
- [the compound co-treated with 2,5,2',5'-tetrachlorobiphenyl co-treated with 2,4,5,2',5'-pentachlorobiphenyl co-treated with 2,2',3',4,4',5-hexachlorobiphenyl co-treated with 2,4,5,2',4',5'-hexachlorobiphenyl co-treated with PCB 180] results in decreased expression of CARTPT mRNA (PMID 25510870)
- [the compound co-treated with 2,5,2',5'-tetrachlorobiphenyl co-treated with 2,4,5,2',5'-pentachlorobiphenyl co-treated with 2,2',3',4,4',5-hexachlorobiphenyl co-treated with 2,4,5,2',4',5'-hexachlorobiphenyl co-treated with PCB 180] results in decreased expression of CASZ1 mRNA (PMID 25510870)
- [the compound co-treated with 2,5,2',5'-tetrachlorobiphenyl co-treated with 2,4,5,2',5'-pentachlorobiphenyl co-treated with 2,2',3',4,4',5-hexachlorobiphenyl co-treated with 2,4,5,2',4',5'-hexachlorobiphenyl co-treated with PCB 180] results in decreased expression of CATSPERD mRNA (PMID 25510870)
- [the compound co-treated with 2,5,2',5'-tetrachlorobiphenyl co-treated with 2,4,5,2',5'-pentachlorobiphenyl co-treated with 2,2',3',4,4',5-hexachlorobiphenyl co-treated with 2,4,5,2',4',5'-hexachlorobiphenyl co-treated with PCB 180] results in increased expression of CATSPERG1 mRNA (PMID 25510870)
- [the compound co-treated with 2,5,2',5'-tetrachlorobiphenyl co-treated with 2,4,5,2',5'-pentachlorobiphenyl co-treated with 2,2',3',4,4',5-hexachlorobiphenyl co-treated with 2,4,5,2',4',5'-hexachlorobiphenyl co-treated with PCB 180] results in decreased expression of CBLN4 mRNA (PMID 25510870)
- [the compound co-treated with 2,5,2',5'-tetrachlorobiphenyl co-treated with 2,4,5,2',5'-pentachlorobiphenyl co-treated with 2,2',3',4,4',5-hexachlorobiphenyl co-treated with 2,4,5,2',4',5'-hexachlorobiphenyl co-treated with PCB 180] results in increased expression of CBX2 mRNA (PMID 25510870)
- [the compound co-treated with 2,5,2',5'-tetrachlorobiphenyl co-treated with 2,4,5,2',5'-pentachlorobiphenyl co-treated with 2,2',3',4,4',5-hexachlorobiphenyl co-treated with 2,4,5,2',4',5'-hexachlorobiphenyl co-treated with PCB 180] results in decreased expression of CBX7 mRNA (PMID 25510870)
- [the compound co-treated with 2,5,2',5'-tetrachlorobiphenyl co-treated with 2,4,5,2',5'-pentachlorobiphenyl co-treated with 2,2',3',4,4',5-hexachlorobiphenyl co-treated with 2,4,5,2',4',5'-hexachlorobiphenyl co-treated with PCB 180] results in increased expression of CCDC116 mRNA (PMID 25510870)
- [the compound co-treated with 2,5,2',5'-tetrachlorobiphenyl co-treated with 2,4,5,2',5'-pentachlorobiphenyl co-treated with 2,2',3',4,4',5-hexachlorobiphenyl co-treated with 2,4,5,2',4',5'-hexachlorobiphenyl co-treated with PCB 180] results in decreased expression of CCDC148 mRNA (PMID 25510870)
- [the compound co-treated with 2,5,2',5'-tetrachlorobiphenyl co-treated with 2,4,5,2',5'-pentachlorobiphenyl co-treated with 2,2',3',4,4',5-hexachlorobiphenyl co-treated with 2,4,5,2',4',5'-hexachlorobiphenyl co-treated with PCB 180] results in decreased expression of CCDC175 mRNA (PMID 25510870)
- [the compound co-treated with 2,5,2',5'-tetrachlorobiphenyl co-treated with 2,4,5,2',5'-pentachlorobiphenyl co-treated with 2,2',3',4,4',5-hexachlorobiphenyl co-treated with 2,4,5,2',4',5'-hexachlorobiphenyl co-treated with PCB 180] results in decreased expression of CCDC60 mRNA (PMID 25510870)
- [the compound co-treated with 2,5,2',5'-tetrachlorobiphenyl co-treated with 2,4,5,2',5'-pentachlorobiphenyl co-treated with 2,2',3',4,4',5-hexachlorobiphenyl co-treated with 2,4,5,2',4',5'-hexachlorobiphenyl co-treated with PCB 180] results in decreased expression of CCDC70 mRNA (PMID 25510870)
- [the compound co-treated with 2,5,2',5'-tetrachlorobiphenyl co-treated with 2,4,5,2',5'-pentachlorobiphenyl co-treated with 2,2',3',4,4',5-hexachlorobiphenyl co-treated with 2,4,5,2',4',5'-hexachlorobiphenyl co-treated with PCB 180] results in decreased expression of CCDC74A mRNA (PMID 25510870)
- [the compound co-treated with 2,5,2',5'-tetrachlorobiphenyl co-treated with 2,4,5,2',5'-pentachlorobiphenyl co-treated with 2,2',3',4,4',5-hexachlorobiphenyl co-treated with 2,4,5,2',4',5'-hexachlorobiphenyl co-treated with PCB 180] results in increased expression of CCDC8 mRNA (PMID 25510870)
- [the compound co-treated with 2,5,2',5'-tetrachlorobiphenyl co-treated with 2,4,5,2',5'-pentachlorobiphenyl co-treated with 2,2',3',4,4',5-hexachlorobiphenyl co-treated with 2,4,5,2',4',5'-hexachlorobiphenyl co-treated with PCB 180] results in decreased expression of CCDC83 mRNA (PMID 25510870)
- [the compound co-treated with 2,5,2',5'-tetrachlorobiphenyl co-treated with 2,4,5,2',5'-pentachlorobiphenyl co-treated with 2,2',3',4,4',5-hexachlorobiphenyl co-treated with 2,4,5,2',4',5'-hexachlorobiphenyl co-treated with PCB 180] results in decreased expression of CCDC85B mRNA (PMID 25510870)
- [the compound co-treated with 2,5,2',5'-tetrachlorobiphenyl co-treated with 2,4,5,2',5'-pentachlorobiphenyl co-treated with 2,2',3',4,4',5-hexachlorobiphenyl co-treated with 2,4,5,2',4',5'-hexachlorobiphenyl co-treated with PCB 180] results in decreased expression of CCDC85C mRNA (PMID 25510870)
- [the compound co-treated with 2,5,2',5'-tetrachlorobiphenyl co-treated with 2,4,5,2',5'-pentachlorobiphenyl co-treated with 2,2',3',4,4',5-hexachlorobiphenyl co-treated with 2,4,5,2',4',5'-hexachlorobiphenyl co-treated with PCB 180] results in decreased expression of CCK mRNA (PMID 25510870)
- [the compound co-treated with 2,5,2',5'-tetrachlorobiphenyl co-treated with 2,4,5,2',5'-pentachlorobiphenyl co-treated with 2,2',3',4,4',5-hexachlorobiphenyl co-treated with 2,4,5,2',4',5'-hexachlorobiphenyl co-treated with PCB 180] results in increased expression of CCL1 mRNA (PMID 25510870)
- [the compound co-treated with 2,5,2',5'-tetrachlorobiphenyl co-treated with 2,4,5,2',5'-pentachlorobiphenyl co-treated with 2,2',3',4,4',5-hexachlorobiphenyl co-treated with 2,4,5,2',4',5'-hexachlorobiphenyl co-treated with PCB 180] results in increased expression of CCL2 mRNA (PMID 25510870)
- [the compound co-treated with 2,5,2',5'-tetrachlorobiphenyl co-treated with 2,4,5,2',5'-pentachlorobiphenyl co-treated with 2,2',3',4,4',5-hexachlorobiphenyl co-treated with 2,4,5,2',4',5'-hexachlorobiphenyl co-treated with PCB 180] results in increased expression of CCL28 mRNA (PMID 25510870)
- [the compound co-treated with 2,5,2',5'-tetrachlorobiphenyl co-treated with 2,4,5,2',5'-pentachlorobiphenyl co-treated with 2,2',3',4,4',5-hexachlorobiphenyl co-treated with 2,4,5,2',4',5'-hexachlorobiphenyl co-treated with PCB 180] results in increased expression of CCNA1 mRNA (PMID 25510870)
- [the compound co-treated with 2,5,2',5'-tetrachlorobiphenyl co-treated with 2,4,5,2',5'-pentachlorobiphenyl co-treated with 2,2',3',4,4',5-hexachlorobiphenyl co-treated with 2,4,5,2',4',5'-hexachlorobiphenyl co-treated with PCB 180] results in increased expression of CCNA2 mRNA (PMID 25510870)
- [the compound co-treated with 2,5,2',5'-tetrachlorobiphenyl co-treated with 2,4,5,2',5'-pentachlorobiphenyl co-treated with 2,2',3',4,4',5-hexachlorobiphenyl co-treated with 2,4,5,2',4',5'-hexachlorobiphenyl co-treated with PCB 180] results in increased expression of CCNB1 mRNA (PMID 25510870)
- [the compound co-treated with 2,5,2',5'-tetrachlorobiphenyl co-treated with 2,4,5,2',5'-pentachlorobiphenyl co-treated with 2,2',3',4,4',5-hexachlorobiphenyl co-treated with 2,4,5,2',4',5'-hexachlorobiphenyl co-treated with PCB 180] results in increased expression of CCNB2 mRNA (PMID 25510870)
- [the compound co-treated with 2,5,2',5'-tetrachlorobiphenyl co-treated with 2,4,5,2',5'-pentachlorobiphenyl co-treated with 2,2',3',4,4',5-hexachlorobiphenyl co-treated with 2,4,5,2',4',5'-hexachlorobiphenyl co-treated with PCB 180] results in increased expression of CCND2 mRNA (PMID 25510870)
- [the compound co-treated with 2,5,2',5'-tetrachlorobiphenyl co-treated with 2,4,5,2',5'-pentachlorobiphenyl co-treated with 2,2',3',4,4',5-hexachlorobiphenyl co-treated with 2,4,5,2',4',5'-hexachlorobiphenyl co-treated with PCB 180] results in increased expression of CCNE1 mRNA (PMID 25510870)
- [the compound co-treated with 2,5,2',5'-tetrachlorobiphenyl co-treated with 2,4,5,2',5'-pentachlorobiphenyl co-treated with 2,2',3',4,4',5-hexachlorobiphenyl co-treated with 2,4,5,2',4',5'-hexachlorobiphenyl co-treated with PCB 180] results in increased expression of CCNF mRNA (PMID 25510870)
- [the compound co-treated with 2,5,2',5'-tetrachlorobiphenyl co-treated with 2,4,5,2',5'-pentachlorobiphenyl co-treated with 2,2',3',4,4',5-hexachlorobiphenyl co-treated with 2,4,5,2',4',5'-hexachlorobiphenyl co-treated with PCB 180] results in increased expression of CD1D1 mRNA (PMID 25510870)
- [the compound co-treated with 2,5,2',5'-tetrachlorobiphenyl co-treated with 2,4,5,2',5'-pentachlorobiphenyl co-treated with 2,2',3',4,4',5-hexachlorobiphenyl co-treated with 2,4,5,2',4',5'-hexachlorobiphenyl co-treated with PCB 180] results in increased expression of CD1D2 mRNA (PMID 25510870)
- [the compound co-treated with 2,5,2',5'-tetrachlorobiphenyl co-treated with 2,4,5,2',5'-pentachlorobiphenyl co-treated with 2,2',3',4,4',5-hexachlorobiphenyl co-treated with 2,4,5,2',4',5'-hexachlorobiphenyl co-treated with PCB 180] results in decreased expression of CD209C mRNA (PMID 25510870)
- [the compound co-treated with 2,5,2',5'-tetrachlorobiphenyl co-treated with 2,4,5,2',5'-pentachlorobiphenyl co-treated with 2,2',3',4,4',5-hexachlorobiphenyl co-treated with 2,4,5,2',4',5'-hexachlorobiphenyl co-treated with PCB 180] results in increased expression of CD276 mRNA (PMID 25510870)

Compound: 2,4,4'-trichlorobiphenyl (MeSH C081766)
